Organism: Homo sapiens
Source: DisGeNet, disease

Members (16):
ABCB1, ACHE, ALB, BCHE, CDKN2A, CDKN2B, CSF3, CST3, CYP4F3, EPO, GCG, GSK3B, HAND1, PRKDC, SLC22A2, XIRP1

Category: Poisoning